7-carboxymellein (cpd46820) in ModelSEED biochemistry

formula C11H9O5, charge -1, mass 221.189; SMILES C[C@@H]1Cc2ccc(C(=O)[O-])c(O)c2C(=O)O1; InChIKey POPKYYDFBOZZGX-RXMQYKEDSA-M

Synonyms: ochratoxin beta

MetaCyc CPD-22717

Formed in:
- 3 O2 + 3 Reduced flavin + 7-methylmellein <=> 4 H2O + 4 H+ + 3 Flavin + 7-carboxymellein (rxn57914)
Consumed in:
- ATP + L-Phenylalanine + 7-carboxymellein <=> ADP + Phosphate + H+ + ochratoxin B (rxn58663)
- 7-carboxymellein + a phenylalanyl-[L-phenylalanyl-carrier protein] <=> H+ + ochratoxin B + a holo-[L-phenylalanyl-carrier protein] (rxn59536)